sucrose glucosylmutase
KEGG reaction R00810

Equation
Sucrose <=> Palatinose

Compounds
- Sucrose (C00089, C12H22O11)
- Palatinose (C01742, C12H22O11)

Substrate-product pairs
- Sucrose / Palatinose (RC00385)

Enzymes
- isomaltulose synthase (EC 5.4.99.11)

Comment
- Same as: R06217

Cross-references
- RHEA: 24035
